peptidoglycan maturation (meso-diaminopimelate containing)

Organisms with evidence: Escherichia coli str. K-12 substr. MG1655
Source: MetaCyc

Steps:
1. a nascent peptidoglycan with (L-alanyl-γ-D-glutamyl-meso-2,6-diaminopimeloyl-D-alanyl-D-alanine) pentapeptide + ditrans,octacis-undecaprenyldiphospho-[(N-acetyl-β-D-glucosaminyl)-(1,4)-]-N-acetyl-α-D-muramoyl-L-alanyl-γ-D-glutamyl-meso-2,6-diaminopimeloyl-D-alanyl-D-alanine => a nascent peptidoglycan with (L-alanyl-γ-D-glutamyl-meso-2,6-diaminopimeloyl-D-alanyl-D-alanine) pentapeptide + di-trans,octa-cis-undecaprenyl diphosphate (EC 2.4.1.129; RXN-16650)
   enzyme: peptidoglycan glycosyltransferase [Escherichia coli], encoded by pbpC (b2519); inhibited by moenomycin; located in inner membrane (sensu Gram-negative Bacteria), periplasm (sensu Gram-negative Bacteria)
   enzyme: peptidoglycan glycosyltransferase [Escherichia coli], encoded by mrcB (b0149); activated by cell division protein FtsN, outer membrane lipoprotein - activator of MrcB activity (allosteric); inhibited by teicoplanin, chlorobiphenyl vancomycin, ristocetin, macarbomycin, moenomycin, DCB-PV, enduracidin, vancomycin, nisin, a tunicamycin; located in inner membrane (sensu Gram-negative Bacteria), periplasm (sensu Gram-negative Bacteria), cell wall (sensu Gram-negative Bacteria)
   enzyme: peptidoglycan glycosyltransferase [Escherichia coli], encoded by mrcA (b3396); inhibited by moenomycin; located in inner membrane (sensu Gram-negative Bacteria)
   enzyme: peptidoglycan glycosyltransferase [Escherichia coli], encoded by mtgA (b3208); cofactors: Ca2+, Mn2+, Co2+; inhibited by EDTA, vancomycin; located in inner membrane (sensu Gram-negative Bacteria), cell wall (sensu Gram-negative Bacteria)
2. a nascent peptidoglycan with (L-alanyl-γ-D-glutamyl-meso-2,6-diaminopimeloyl-D-alanyl-D-alanine) pentapeptide + H2O => a nascent peptidoglycan with (L-alanyl-γ-D-glutamyl-meso-2,6-diaminopimeloyl-D-alanine) tetrapeptide + D-alanine (EC 3.4.16.4; RXN-16649)
   enzyme: D-alanyl-D-alanine carboxypeptidase [Escherichia coli], encoded by dacC (b0839), dacA (b0632), dacD (b2010), dacB (b3182); located in periplasm (sensu Gram-negative Bacteria), inner membrane (sensu Gram-negative Bacteria)
   enzyme: peptidoglycan DD-carboxypeptidase [Escherichia coli], encoded by mrcA (b3396); located in inner membrane (sensu Gram-negative Bacteria)
   enzyme: DD carboxypeptidase [Escherichia coli], encoded by yfeW (b2430); located in inner membrane (sensu Gram-negative Bacteria), periplasm (sensu Gram-negative Bacteria)
   enzyme: peptidoglycan DD-carboxypeptidase [Escherichia coli], encoded by ampH (b0376); located in periplasm (sensu Gram-negative Bacteria), inner membrane (sensu Gram-negative Bacteria)
   enzyme: peptidoglycan DD-carboxypeptidase [Escherichia coli], encoded by mrcB (b0149); located in inner membrane (sensu Gram-negative Bacteria), periplasm (sensu Gram-negative Bacteria), cell wall (sensu Gram-negative Bacteria)
3. a nascent peptidoglycan with (L-alanyl-γ-D-glutamyl-meso-2,6-diaminopimeloyl-D-alanine) tetrapeptide + H2O => a nascent peptidoglycan with (L-alanyl-γ-D-glutamyl-meso-2,6-diaminopimelate) tripeptide + D-alanine (EC 3.4.17.13; RXN-16664)
   enzyme: L,D-carboxypeptidase [Escherichia coli], encoded by ldtD (b0925); located in periplasm (sensu Gram-negative Bacteria), inner membrane (sensu Gram-negative Bacteria)
4. a nascent peptidoglycan with (L-alanyl-γ-D-glutamyl-meso-2,6-diaminopimelate) tripeptide => a mature peptidoglycan with (L-alanyl-γ-D-glutamyl-meso-2,6-diaminopimelate) tripeptide + di-trans,octa-cis-undecaprenyl diphosphate + H+ (RXN-16688)
   no enzyme is linked to this step in the database
5. a nascent peptidoglycan with (L-alanyl-γ-D-glutamyl-meso-2,6-diaminopimeloyl-D-alanine) tetrapeptide + a peptidoglycan with (L-alanyl-γ-D-glutamyl-meso-2,6-diaminopimeloyl-D-alanine) tetrapeptide => a nascent peptidoglycan with L,D cross links (meso-diaminopimelate containing) + D-alanine (RXN-16660)
   enzyme: L,D-transpeptidase [Escherichia coli], encoded by ldtD (b0925); inhibited by doripenem (irreversible), ertapenem (irreversible), Cu2+, meropenem (irreversible), imipenem (irreversible); located in periplasm (sensu Gram-negative Bacteria), inner membrane (sensu Gram-negative Bacteria)
   enzyme: L,D transpeptidase [Escherichia coli], encoded by ldtE (b1678); located in periplasm (sensu Gram-negative Bacteria)
   follows step 2
6. a nascent peptidoglycan with L,D cross links (meso-diaminopimelate containing) => a mature peptidoglycan with L,D cross-links (meso-diaminopimelate containing) + di-trans,octa-cis-undecaprenyl diphosphate + H+ (RXN-16690)
   no enzyme is linked to this step in the database
7. a nascent peptidoglycan with (L-alanyl-γ-D-glutamyl-meso-2,6-diaminopimeloyl-D-alanine) tetrapeptide + glycine => a nascent peptidoglycan with (L-alanyl-γ-D-glutamyl-meso-2,6-diaminopimeloyl-glycine) tetrapeptide + D-alanine (RXN-16665)
   enzyme: L,D-transpeptidase [Escherichia coli], encoded by ldtD (b0925); located in periplasm (sensu Gram-negative Bacteria), inner membrane (sensu Gram-negative Bacteria)
   follows step 2
8. a nascent peptidoglycan with (L-alanyl-γ-D-glutamyl-meso-2,6-diaminopimeloyl-glycine) tetrapeptide => a mature peptidoglycan with (L-alanyl-γ-D-glutamyl-meso-2,6-diaminopimeloyl-glycine) tetrapeptide + H+ + di-trans,octa-cis-undecaprenyl diphosphate (RXN-16691)
   no enzyme is linked to this step in the database
9. a peptidoglycan with (L-alanyl-γ-D-glutamyl-meso-2,6-diaminopimeloyl-D-alanine) tetrapeptide + a nascent peptidoglycan with (L-alanyl-γ-D-glutamyl-meso-2,6-diaminopimeloyl-D-alanyl-D-alanine) pentapeptide => a nascent peptidoglycan with D,D cross-links (meso-diaminopimelate containing) + D-alanine (EC 3.4.16.4; RXN-16659)
   enzyme: peptidoglycan DD-transpeptidase [Escherichia coli], encoded by mrdA (b0635); inhibited by faropenem, penicillin G, ceftobiprole, mecillinam, imipenem, doripenem, ceftriaxone, AM-112, cefepime; located in periplasm (sensu Gram-negative Bacteria), inner membrane (sensu Gram-negative Bacteria)
   enzyme: peptidoglycan D,D-transpeptidase [Escherichia coli], encoded by ftsI (b0084); located in inner membrane (sensu Gram-negative Bacteria)
   enzyme: peptidoglycan DD-transpeptidase [Escherichia coli], encoded by mrcB (b0149); activated by outer membrane lipoprotein - activator of MrcB activity (allosteric); inhibited by aztreonam, cefuroxime, cefaclor, moenomycin, cefadroxil, cephaloridine, cefazolin, vancomycin, imipenem, penicillin G, cephalexin, cell division coordinator CpoB, meropenem, ristocetin, cephradine, cefsulodin, amoxicillin, ampicillin, DQ-2556, ceftriaxone, cephalosporin derivative compound 6, cephapirin, cefoselis sulfate; located in inner membrane (sensu Gram-negative Bacteria), periplasm (sensu Gram-negative Bacteria), cell wall (sensu Gram-negative Bacteria)
   enzyme: peptidoglycan DD-transpeptidase [Escherichia coli], encoded by mrcA (b3396); activated by outer membrane lipoprotein - activator of MrcA activity; inhibited by a penicillin, cephaloridine, cephalothin, ampicillin; located in inner membrane (sensu Gram-negative Bacteria)
   follows step 1
10. a nascent peptidoglycan with D,D cross-links (meso-diaminopimelate containing) => a mature peptidoglycan with D,D cross-links (meso-diaminopimelate containing) + di-trans,octa-cis-undecaprenyl diphosphate + H+ (RXN-16689)
   no enzyme is linked to this step in the database
11. a nascent peptidoglycan with (L-alanyl-γ-D-glutamyl-meso-2,6-diaminopimeloyl-D-alanine) tetrapeptide => a mature peptidoglycan with (L-alanyl-γ-D-glutamyl-meso-2,6-diaminopimeloyl-D-alanine) tetrapeptide + di-trans,octa-cis-undecaprenyl diphosphate + H+ (RXN-16687)
   no enzyme is linked to this step in the database
   follows step 2
12. a nascent peptidoglycan with (L-alanyl-γ-D-glutamyl-meso-2,6-diaminopimeloyl-D-alanyl-D-alanine) pentapeptide => a mature peptidoglycan with (L-alanyl-γ-D-glutamyl-meso-2,6-diaminopimeloyl-D-alanyl-D-alanine) pentapeptide + di-trans,octa-cis-undecaprenyl diphosphate + H+ (RXN-16685)
   no enzyme is linked to this step in the database
   follows step 1

Genes (14): pbpC, mrcB, mrcA, mtgA, dacC, yfeW, dacA, ampH, dacD, dacB, ldtD, ldtE, mrdA, ftsI

Identifier: PWY0-1586
Pathway class: Peptidoglycan Biosynthesis
Expected taxonomic range: Bacteria
